Causal activity model. Organism: Saccharomyces cerevisiae S288C.

1. 8-amino-7-oxononanoate synthase activity, enabled by S000125021 [PMID 18073433]
   occurs in: cellular_component [GO_REF:0000015]
   part of: biotin biosynthetic process [PMID 18073433]

Gene products: S000125021

Model: BIO8 Scer KAPA synthetase involved in biotin biosynthesis